Anaerobic C4-dicarboxylate transporter dcuA (dcuA, Z5743, UniProt P0ABN7)

Organism: Escherichia coli K-12 MG1655
Location: Cell inner membrane; Multi-pass membrane protein
General function: Involved in C4-dicarboxylate transmembrane transporter activity
Specific function: Responsible for the transport of C4-dicarboxylates from the periplasm across the inner membrane

Gene Ontology:
Component: cell part; integral to membrane; intrinsic to membrane; membrane part
Function: C4-dicarboxylate transmembrane transporter activity; carboxylic acid transmembrane transporter activity; dicarboxylic acid transmembrane transporter activity; organic acid transmembrane transporter activity; substrate-specific transmembrane transporter activity; transmembrane transporter activity; transporter activity
Process: C4-dicarboxylate transport; carboxylic acid transport; dicarboxylic acid transport; establishment of localization; organic acid transport; transport

References:
PMID 11258796, PMID 11206551